VP2396 - Vibrionales
Vibrionales, RegPrecise 3

Biological process: Galactosides utilization
Regulator family: LacI
Regulator type: Transcription factor
Regulation mode: repressor
Genomes: Vibrio parahaemolyticus RIMD 2210633 (3 genes); Vibrio shilonii AK1 (3 genes)
Most common sites: ATAATATTAGCTAATATATT, AATATATTAGCTAATATTAT, AAATTATTAACTAATAATAT, AATATATTAATTAATAATTT, TAATCTTTAGCTAATATCTT, AAGATATTAGCTAAAGATTA

Regulated gene orthologs, most conserved first:
- VP2396 (Transcriptional regulator, LacI family): 2 of 2 genomes (VP2396, VSAK1_10708)
- GH5 (Glycoside hydrolase, family 5): 2 of 2 genomes (VP2395, VSAK1_10703)
- VP2394 (Lactose and galactose permease, GPH translocator family): 2 of 2 genomes (VP2394, VSAK1_10698)
